EC 2.8.2.3, amine sulfotransferase (SABIO-RK enzyme)
Other names: 3'-phosphoadenylyl-sulfate:amine N-sulfotransferase; arylamine sulfotransferase; amine N-sulfotransferase
Class: Transferases > Transferring sulfur-containing groups > Sulfotransferases

Reactions measured:
- 3'-Phosphoadenylyl sulfate + Aniline <-> Adenosine 3',5'-bisphosphate + Benzenamine sulfate
- 3'-Phosphoadenylyl sulfate + Amine <-> Adenosine 3',5'-bisphosphate + Sulfamate
- 3'-Phosphoadenylyl sulfate + Dopamine <-> Adenosine 3',5'-bisphosphate + Dopamine sulfate
- 3'-Phosphoadenylyl sulfate + p-Nitrophenol <-> Adenosine 3',5'-bisphosphate + 4-Nitrophenyl sulfate
- 3'-Phosphoadenylyl sulfate + 4-Ethylphenol <-> Adenosine 3',5'-bisphosphate + 4-Ethylphenyl sulfate
- 3'-Phosphoadenylyl sulfate + 4-Hydroxyaniline <-> Adenosine 3',5'-bisphosphate + p-Aminophenyl sulfate
- 3'-Phosphoadenylyl sulfate + 4-Cresol <-> Adenosine 3',5'-bisphosphate + p-Cresyl sulfate
- 3'-Phosphoadenylyl sulfate + Tyramine <-> Adenosine 3',5'-bisphosphate + Tyramine sulfate
- 3'-Phosphoadenylyl sulfate + 3-Nitrophenol <-> Adenosine 3',5'-bisphosphate + m-Nitrophenyl sulfate
- 3'-Phosphoadenylyl sulfate + 4-Nitrocatechol <-> Adenosine 3',5'-bisphosphate + 4-Nitrocatechol sulfate